Schematic model illustrating the response of Mg-deficient maize plants to Si supply
The Ameliorative Effect of Silicon on Maize Plants Grown in Mg-Deficient Conditions. Seyed Abdollah Hosseini, et al. Int J Mol Sci. 2019 Feb;20(4):969. PMC6412671, F9

Schematic model illustrating the response of Mg-deficient maize plants to Si supply. Application of Si to the Mg-deficient maize plants enabled the plants to cope better with Mg deficiency by regulating primary metabolites and inducing phytohormonal changes. Si induced multiple responses under Mg deficiency, whereof the first response was enhanced accumulation of sugars in the shoots as an osmoticum that was accompanied by a simultaneous increase in hexose-P levels, organic acids, stress amino acids as well as polyamines (Putrescine), which sufficiently provided the carbon flow to glycolytic pathway. The second response was related to the phytohormonal regulation, due to which specific changes were observed in the level of active cytokinins IP and IPR as well as JA and its derivative JA-ILE. The increased concentration of cytokinin maintained the plant growth under Mg-deficient condition as indicated by higher shoot fresh weights and augmented chlorophyll level, whereas the increased level of jasmonates switched on the plant defense system (against probable pathogen attack) in response to enhanced sugar accumulation which was correlated with higher expression of DELLAs that might have further induced the JA related genes. Altogether, these responses contributed to Mg stress tolerance in the maize plants (Red arrows = increase/upregulation).

Possible Homo sapiens genes, matched automatically to the figure's text: SI
